# Collagen
Type: protein family
Organism: Homo sapiens
Identifier: SIGNOR-PF103
Members: COL6A6, COL6A5, COL1A1, COL2A1, COL3A1, COL4A1, COL5A2, COL1A2, COL4A2, COL11A1, COL6A1, COL6A2, COL6A3, COL11A2, COL9A1, COL5A1, COL8A2, COL5A3, COL8A1, COL4A5, COL15A1, COL18A1, COL4A4, COL4A3, COL7A1, COL10A1, COL14A1, COL16A1, COL4A6, COL9A3, COL9A2, COL19A1, COL24A1, COL28A1, COL13A1, COL23A1, COL27A1, COL22A1, COL26A1, COL21A1, COL12A1, COL25A1, COL20A1, COL17A1

Targets:
1. Collagen (protein family) up-regulates ECM_synthesis (phenotype) (indirect). PMID 35268340